ligand
Organism: Homo sapiens
Source: talklr, functional category of intercellular communication

Members (460):
2, ADCYAP1, ADIPOQ, ADM, ADM2, AFDN, AGRP, AGT, AMELX, AMELY, AMH, ANGPT1, ANGPT2, ANGPT4, ANGPTL1, ANGPTL3, ANOS1, ANXA1, APLN, APOB, APOD, APOE, AREG, ARTN, AVP, AZGP1, BDNF, BMP10, BMP15, BMP2, BMP3, BMP4, BMP5, BMP6, BMP7, BTC, C1QTNF1, C1QTNF5, C4B, CALCA, CALCB, CALR, CCK, CCL1, CCL11, CCL13, CCL14, CCL15, CCL16, CCL17
CCL18, CCL19, CCL2, CCL20, CCL21, CCL22, CCL23, CCL24, CCL25, CCL26, CCL27, CCL28, CCL3, CCL3L1, CCL4, CCL5, CCL7, CCL8, CCN1, CCN2, CCN3, CD34, CD40LG, CD5L, CD70, CGA, CGB8, CGN, CHAD, CLCF1, CNTN2, CNTN4, CORT, CP, CRH, CSF1, CSF2, CSF3, CSH1, CSH2, CSHL1, CTF1, CX3CL1, CXCL1, CXCL10, CXCL11, CXCL12, CXCL13, CXCL2, CXCL3
CXCL5, CXCL6, CXCL8, CXCL9, DCN, DEFB1, DEFB103B, DEFB4A, DHH, DKK1, DKK2, DLK1, DLK2, DLL1, DLL4, EBI3, EDA, EDIL3, EDN1, EDN2, EDN3, EFEMP1, EFEMP2, EFNA1, EFNA2, EFNA3, EFNA4, EFNA5, EFNB1, EFNB2, EFNB3, EGF, EPGN, EPO, EREG, FASLG, FBLN1, FBLN2, FCN2, FGF1, FGF10, FGF13, FGF16, FGF17, FGF18, FGF19, FGF2, FGF20, FGF21, FGF22
FGF23, FGF3, FGF4, FGF5, FGF6, FGF7, FGF8, FGF9, FGL1, FLT3LG, FSHB, GAL, GALP, GAS6, GAST, GCG, GDF11, GDF2, GDF5, GDF6, GDF7, GDF9, GDNF, GH1, GH2, GHRH, GHRL, GIP, GNRH1, GNRH2, GPHA2, GPI, GRP, GUCA2A, GUCA2B, HBEGF, HCRT, HGF, HLA-A, HLA-B, HLA-C, HLA-E, HLA-G, HP, IAPP, ICAM1, ICAM2, ICAM3, ICAM4, ICAM5
IFNA10, IFNA13, IFNA14, IFNA16, IFNA17, IFNA2, IFNA21, IFNA4, IFNA5, IFNA6, IFNA7, IFNA8, IFNB1, IFNG, IFNL1, IFNL2, IFNL3, IFNW1, IGF1, IGF2, IGFL1, IGFL2, IGFL3, IHH, IL10, IL11, IL12A, IL12B, IL13, IL15, IL16, IL17A, IL17B, IL17F, IL18, IL19, IL1A, IL1B, IL1F10, IL1RN, IL2, IL20, IL21, IL22, IL23A, IL24, IL25, IL27, IL3, IL31
IL34, IL4, IL5, IL6, IL7, IL9, INHA, INHBA, INHBB, INHBC, INS, INSL3, INSL5, JAG1, JAG2, KISS1, KITLG, KNG1, L1CAM, LACRT, LAMA1, LAMA2, LAMA3, LAMA5, LAMB1, LAMB2, LAMC2, LEFTY2, LEP, LGALS3BP, LHB, LIF, LPA, LTA, LTB, LTBP3, MDK, MEPE, MFAP2, MFGE8, MIA, MLN, MST1, MSTN, MYOC, NDP, NGF, NID1, NID2, NLGN1
NLGN2, NLGN3, NMB, NMS, NMU, NODAL, NPB, NPFF, NPNT, NPPA, NPPB, NPPC, NPS, NPVF, NPW, NPY, NRG1, NRG2, NRG3, NRG4, NRTN, NTF3, NTF4, NTN1, NTN3, NTN4, NTNG2, NTS, NXPH1, NXPH2, NXPH3, OBP2A, OLFM2, ORM1, OSM, OSTN, OXT, PCSK9, PDGFA, PDGFB, PDGFC, PDGFD, PDYN, PENK, PF4, PGF, PIP, PLG, PMCH, PNOC
PODXL2, POMC, PPBP, PPY, PRL, PRLH, PRND, PROK1, PROK2, PSPN, PTH, PTH2, PTHLH, PTN, PYY, QRFP, RAET1E, RARRES2, RBP3, RELN, RGMA, RLN1, RLN2, RLN3, RPH3A, RSPO1, RSPO2, RSPO3, RSPO4, S100A8, S100A9, SAA1, SCGB1A1, SCGB3A1, SCGB3A2, SCT, SEMA3A, SEMA3B, SEMA3C, SEMA3D, SEMA3E, SEMA3F, SEMA3G, SEMA4B, SEMA5A, SEMA6D, SEMA7A, SFTPA1, SHH, SLIT1
SLIT2, SLIT3, SOST, SPP1, SST, TAC1, TAC3, TAC4, TF, TG, TGFA, TGFB1, TGFB2, TGFB3, THBS1, THBS2, THPO, TNC, TNF, TNFSF10, TNFSF11, TNFSF12, TNFSF13, TNFSF13B, TNFSF14, TNFSF15, TNFSF18, TNFSF4, TNFSF8, TNFSF9, TRH, TSHB, TSLP, UCN, UCN2, UCN3, ULBP2, UTS2, UTS2B, VCAM1, VCAN, VEGFA, VEGFB, VEGFC, VEGFD, VIP, VTN, VWF, WNT1, WNT11
WNT2, WNT3, WNT3A, WNT4, WNT5A, WNT7A, WNT7B, XCL1, XCL2, ZP3